Complex: NKX2-5 transcription factor complex
Organism: Homo sapiens
Complex Portal accession: CPX-61
Also called: NKX2E homodimer complex
Assembly: Homodimer

Nkx-2.5 is an evolutionary conserved transcription factor important for the specification and differentiation of cardiomyocytes during heart development and also required for spleen development. It binds DNA either as a monomer, homodimer, or heterodimer complex to activate or inhibit expression of genes.

Properties: The NKX-2.5 homodimer complex is composed of two NKX-2.5 molecules interacting possibly at the C-terminus of their homeobox domains (HD). Lys-193 and Arg-194 located at the HD C-terminus are essential residues for homodimerization. In the presence of DNA bound to the complex, each NKX-2.5 monomer interacts with a DNA strand through a HD. A single missense mutation, Ile-183 to Pro in the HD preserves the homodimerization, but totally abolishes DNA binding.

Gene Ontology: cardiac septum morphogenesis (GO:0060411); regulation of DNA-templated transcription (GO:0006355); heart development (GO:0007507); DNA-binding transcription factor activity, RNA polymerase II-specific (GO:0000981); Nkx-2.5 complex (GO:1990664); RNA polymerase II cis-regulatory region sequence-specific DNA binding (GO:0000978)

Components:
1. NKX2-5 (Homeobox protein Nkx-2.5, UniProt P52952), 2 copies

Ligands: Nppa (ENSG00000175206) promoter
Disease: ATRIAL SEPTAL DEFECT 7 WITH OR WITHOUT ATRIOVENTRICULAR CONDUCTION DEFECTS. A congenital heart malformation characterized by incomplete closure of the wall between the atria resulting in blood flow from the left to the right atria, and atrioventricular conduction defects in some cases.; Conotruncal heart malformations: A group of congenital heart defects involving the outflow tracts. Examples include truncus arteriosus communis, double-outlet right ventricle and transposition of great arteries.; Hypothyroidism, congenital, non-goitrous, 5: A non-autoimmune condition characterized by resistance to thyroid-stimulating hormone (TSH) leading to increased levels of plasma TSH and low levels of thyroid hormone.
PDB structures: 3RKQ
Evidence: physical interaction evidence used in manual assertion (ECO:0000353); intact:EBI-10636810
References: PMID 11042197, PMID 22849347